Enzyme class EC 1.20.1.-: Oxidoreductases > Acting on phosphorus or arsenic in donors > With NAD(+) or NADP(+) as acceptor

Members:

- EC 1.20.1.1: phosphite dehydrogenase. phosphite + NAD(+) + H2O = phosphate + NADH + 3 H(+)
- EC 1.20.1.2: AMP-dependent phosphite dehydrogenase. phosphite + AMP + NAD(+) = ADP + NADH + 2 H(+)
